Curated chemical-gene interactions, Comparative Toxicogenomics Database (part 7 of 9)
Organism: Rattus norvegicus

- [the compound binds to and results in increased activity of AHR protein] which results in decreased expression of CCND1 mRNA (PMID 21602191)
- [the compound binds to and results in increased activity of AHR protein] which results in decreased expression of CDH1 protein (PMID 21602191)
- [the compound binds to and results in increased activity of AHR protein] which results in decreased expression of CTNNB1 protein (PMID 21602191)
- [the compound binds to and results in increased activity of AHR protein] which results in decreased expression of CTNNB1 protein modified form (PMID 21602191)
- [the compound binds to and results in increased activity of AHR protein] which results in decreased expression of CYP2E1 mRNA (PMID 21602191)
- [the compound binds to and results in increased activity of AHR protein] which results in decreased expression of EFNB1 mRNA (PMID 21602191)
- [the compound binds to and results in increased activity of AHR protein] which results in decreased expression of FGF9 mRNA (PMID 21602191)
- [the compound binds to and results in increased activity of AHR protein] which results in decreased expression of KITL mRNA (PMID 21602191)
- [the compound binds to and results in increased activity of AHR protein] which results in decreased expression of KRT14 mRNA (PMID 21602191)
- [the compound binds to and results in increased activity of AHR protein] which results in decreased expression of KRT19 mRNA (PMID 21602191)
- [the compound binds to and results in increased activity of AHR protein] which results in decreased expression of LEF1 mRNA (PMID 21602191)
- [the compound binds to and results in increased activity of AHR protein] which results in decreased expression of NCAM1 mRNA (PMID 21602191)
- [the compound binds to and results in increased activity of AHR protein] which results in increased expression of CYP1A1 mRNA (PMID 21602191)
- [the compound binds to and results in increased activity of AHR protein] which results in increased expression of CYP1A1 protein (PMID 21602191)
- [the compound binds to and results in increased activity of AHR protein] which results in increased expression of CYP1B1 mRNA (PMID 21602191)
- [the compound binds to and results in increased activity of AHR protein] which results in increased expression of CYP1B1 protein (PMID 21602191)
- [the compound binds to and results in increased activity of AHR protein] which results in increased expression of DVL2 protein modified form (PMID 21602191)
- [the compound binds to and results in increased activity of AHR protein] which results in increased expression of DVL3 protein modified form (PMID 21602191)
- [the compound binds to and results in increased activity of AHR protein] which results in increased expression of KRT8 mRNA (PMID 21602191)
- the compound binds to and results in increased localization of and results in increased activity of AHR protein (PMID 1329656)
- [the compound co-treated with arsenite] results in decreased expression of AHR protein (PMID 22159698)
- [the compound co-treated with Gonadotropins, Equine] results in increased expression of AHR protein (PMID 20724799)
- the compound inhibits the reaction [arsenite promotes the reaction [AIP protein binds to AHR protein]] (PMID 22159698)
- the compound promotes the reaction [[AHR protein binds to ARNT protein] which binds to CYP1B1 enhancer] (PMID 12859982)
- the compound promotes the reaction [AHR protein binds to CYP1A1 enhancer] (PMID 1322109, 2153679)
- the compound promotes the reaction [AHR protein binds to CYP1A1 promoter] (PMID 11133817, 17973980)
- the compound promotes the reaction [AHR protein binds to EREG promoter] (PMID 16192470)
- the compound promotes the reaction [AHR protein binds to JUP promoter] (PMID 23690540)
- the compound promotes the reaction [[AHR protein co-treated with ARNT protein] binds to CYP1A1 promoter] (PMID 22159698)
- the compound results in decreased expression of and results in increased localization of AHR protein (PMID 22159698)
- the compound results in increased activity of [AHR protein binds to ARNT protein] (PMID 9056263)
- [the compound results in increased activity of AHR protein] which results in decreased expression of JUP mRNA (PMID 23690540)
- [the compound results in increased activity of AHR protein] which results in increased expression of CYP1A1 mRNA (PMID 17941746, 7669069)
- [the compound results in increased activity of AHR protein] which results in increased expression of CYP1A1 protein (PMID 17576166)
- [the compound results in increased activity of AHR protein] which results in increased expression of PTGS2 protein (PMID 17576166)
- the compound results in increased activity of and results in increased localization of AHR protein (PMID 11516172, 14592459)
- the compound results in increased activity of and results in increased localization of [AHR protein co-treated with ARNT protein] (PMID 22159698)
- [the compound results in increased activity of and results in increased localization of AHR protein] which results in increased expression of CYP1A1 mRNA (PMID 14592459)
- Tetrodotoxin inhibits the reaction [the compound promotes the reaction [AHR protein binds to CYP1A1 promoter]] (PMID 17973980)
- theaflavin-3,3'-digallate inhibits the reaction [the compound binds to and affects the activity of AHR protein] (PMID 15914905)
- theaflavine gallate inhibits the reaction [the compound binds to and affects the activity of AHR protein] (PMID 15914905)
- theaflavin inhibits the reaction [the compound binds to and affects the activity of AHR protein] (PMID 15914905)
- Triclosan inhibits the reaction [the compound results in increased activity of AHR protein] (PMID 18795164)
- Uridine Triphosphate affects the folding of [the compound binds to AHR protein] (PMID 1848756)
- [Resveratrol co-treated with the compound] results in increased expression of AHRR protein (PMID 29935225)
- the compound promotes the reaction [AHRR protein binds to BRCA1 promoter] (PMID 24136580)
- IGFBP4 mutant form inhibits the reaction [the compound results in decreased phosphorylation of AKT1 protein] (PMID 23639626)
- Cycloheximide promotes the reaction [the compound results in increased expression of ALDH3A1 mRNA] (PMID 1953764)
- Puromycin promotes the reaction [the compound results in increased expression of ALDH3A1 mRNA] (PMID 1953764)
- [the compound co-treated with 4-((1-butyl-3-phenylureido)methyl)-N-hydroxybenzamide] results in increased expression of ALDH3A1 mRNA (PMID 39580082)
- [the compound co-treated with Cycloheximide] affects the expression of ALDH3A1 mRNA (PMID 39580082)
- [the compound co-treated with Vorinostat] results in increased expression of ALDH3A1 mRNA (PMID 39580082)
- the compound results in increased expression of and results in increased activity of ALDH3A1 protein (PMID 1416978)
- Resveratrol inhibits the reaction [the compound results in decreased activity of ALPL protein] (PMID 11018766)
- Resveratrol inhibits the reaction [the compound results in decreased expression of ALPL mRNA] (PMID 11018766)
- 2-methyl-2H-pyrazole-3-carboxylic acid (2-methyl-4-o-tolylazophenyl)amide inhibits the reaction [the compound results in increased expression of AREG mRNA] (PMID 23196670)
- ARNT protein affects the reaction [the compound results in increased expression of CYP1A1 mRNA] (PMID 23196670)
- ARNT protein affects the reaction [the compound results in increased expression of CYP1B1 mRNA] (PMID 23196670)
- ARNT protein affects the reaction [the compound results in increased expression of FOXQ1 mRNA] (PMID 23196670)
- ARNT protein affects the reaction [the compound results in increased expression of FST mRNA] (PMID 23196670)
- BRCA1 protein promotes the reaction [the compound results in increased expression of CYP1A1 mRNA] (PMID 16567799)
- Resveratrol inhibits the reaction [the compound promotes the reaction [DNMT1 protein binds to BRCA1 promoter]] (PMID 24136580)
- Resveratrol inhibits the reaction [the compound results in decreased expression of BRCA1 mRNA] (PMID 24136580)
- Resveratrol inhibits the reaction [the compound results in decreased expression of BRCA1 protein] (PMID 24136580)
- Resveratrol inhibits the reaction [the compound results in increased methylation of BRCA1 promoter] (PMID 24136580)
- the compound promotes the reaction [DNMT1 protein binds to BRCA1 promoter] (PMID 24136580)
- 2-methyl-2H-pyrazole-3-carboxylic acid (2-methyl-4-o-tolylazophenyl)amide inhibits the reaction [the compound results in increased expression of BTG2 mRNA] (PMID 23196670)
- Dizocilpine Maleate inhibits the reaction [the compound affects the localization of CAMK4 protein] (PMID 17973980)
- KN 93 inhibits the reaction [the compound affects the localization of CAMK4 protein] (PMID 17973980)
- Tetrodotoxin inhibits the reaction [the compound affects the localization of CAMK4 protein] (PMID 17973980)
- [the compound co-treated with LEP protein] affects the expression of CARTPT mRNA (PMID 15977195)
- EIF2S1 mutant form promotes the reaction [the compound results in increased cleavage of CASP3 protein] (PMID 24932542)
- salubrinal inhibits the reaction [the compound results in increased cleavage of CASP3 protein] (PMID 24932542)
- the compound promotes the reaction [Camptothecin results in increased cleavage of CASP3 protein] (PMID 25843524)
- [the compound co-treated with Dietary Fats] results in decreased activity of CAT protein (PMID 11836018)
- Vitamin E inhibits the reaction [the compound results in decreased activity of CAT protein] (PMID 12355564)
- CBL protein promotes the reaction [the compound promotes the reaction [GRB2 protein binds to SOS1 protein]] (PMID 9918770)
- CBL protein promotes the reaction [the compound promotes the reaction [SHC1 protein binds to [GRB2 protein binds to SOS1 protein]]] (PMID 9918770)
- [3,4,5,3',4'-pentachlorobiphenyl co-treated with the compound co-treated with 2,3,4,7,8-pentachlorodibenzofuran] results in decreased expression of CCK protein alternative form (PMID 10919282)
- 2-methyl-2H-pyrazole-3-carboxylic acid (2-methyl-4-o-tolylazophenyl)amide inhibits the reaction [the compound results in increased expression of CCN2 mRNA] (PMID 23196670)
- [the compound co-treated with TNF protein] results in increased expression of CCNA2 mRNA (PMID 17557910)
- the compound promotes the reaction [CCNA2 protein binds to CDK2 protein] (PMID 12387751)
- the compound results in increased activity of [CCNA2 protein binds to CDK2 protein] (PMID 12387751, 17141280)
- the compound results in increased expression of and results in increased localization of CCNA2 protein (PMID 12387751)
- 2-(4-morpholinyl)-8-phenyl-4H-1-benzopyran-4-one inhibits the reaction [the compound results in increased expression of CCND1 protein] (PMID 24231000)
- Resveratrol inhibits the reaction [the compound results in decreased expression of CCND1 mRNA] (PMID 24136580)
- the compound inhibits the reaction [benzyloxycarbonylleucyl-leucyl-leucine aldehyde results in increased phosphorylation of CCND1 protein] (PMID 24231000)
- XAV939 inhibits the reaction [the compound results in increased expression of CCND1 mRNA] (PMID 24231000)
- XAV939 inhibits the reaction [the compound results in increased expression of CCND1 protein] (PMID 24231000)
- [the compound co-treated with Gonadotropins, Equine] results in decreased expression of CCND2 mRNA (PMID 20724799)
- the compound promotes the reaction [CCND2 protein binds to CDK4 protein] (PMID 12387751)
- the compound results in increased expression of and results in increased localization of CCND2 protein (PMID 12387751)
- alpha-naphthoflavone inhibits the reaction [the compound results in decreased expression of CDH13 mRNA] (PMID 12559965)
- [the compound co-treated with Gonadotropins, Equine] results in decreased expression of CDK2 mRNA (PMID 20724799)
- the compound inhibits the reaction [Benzo(a)pyrene results in increased expression of CDKN1A protein] (PMID 15459018)
- herbimycin inhibits the reaction [the compound results in increased activity of [[CEBPA protein binds to CEBPB protein] which binds to PTGS2 promoter]] (PMID 11133817)
- the compound results in increased activity of [[CEBPA protein binds to CEBPB protein] which binds to PTGS2 promoter] (PMID 11133817)
- geldanamycin inhibits the reaction [the compound results in increased activity of [[CEBPB protein binds to CEBPB protein] which binds to PTGS2 promoter]] (PMID 11133817)
- the compound promotes the reaction [CEBPB protein binds to IGF2 promoter] (PMID 21777668)
- the compound results in increased activity of [[CEBPB protein binds to CEBPB protein] which binds to PTGS2 promoter] (PMID 11133817)
- CGA protein inhibits the reaction [the compound results in increased expression of ESR1 protein] (PMID 12128104)
- CGA protein inhibits the reaction [the compound results in increased expression of NR3C1 protein] (PMID 12128104)
- CGA protein inhibits the reaction [the compound results in increased expression of PLAT protein] (PMID 12128104)
- CGA protein inhibits the reaction [the compound results in increased expression of PLAU protein] (PMID 12128104)
- CGA protein inhibits the reaction [the compound results in increased expression of SERPINB2 protein] (PMID 12128104)
- CGA protein inhibits the reaction [the compound results in increased expression of SERPINE1 protein] (PMID 12128104)
- CGA protein promotes the reaction [the compound results in decreased expression of NR3C1 protein] (PMID 12128104)
- Estradiol inhibits the reaction [the compound results in increased expression of CGA mRNA] (PMID 21187122)
- the compound inhibits the reaction [PTGS2 protein results in increased expression of CGA mRNA] (PMID 12128104)
- the compound inhibits the reaction [PTGS2 protein results in increased expression of CGA protein] (PMID 12128104)
- GDNF protein inhibits the reaction [the compound results in decreased expression of CLDN5 protein] (PMID 26582458)
- Dizocilpine Maleate inhibits the reaction [the compound promotes the reaction [CREB1 protein binds to CYP1A1 promoter]] (PMID 17973980)
- the compound promotes the reaction [CREB1 protein binds to CYP1A1 promoter] (PMID 17973980)
- Tetrodotoxin inhibits the reaction [the compound promotes the reaction [CREB1 protein binds to CYP1A1 promoter]] (PMID 17973980)
- XAV939 inhibits the reaction [the compound results in increased expression of CTNNB1 protein] (PMID 24231000)
- Gonadotropins, Equine inhibits the reaction [the compound results in decreased expression of CYP11A1 mRNA] (PMID 19276399)
- the compound inhibits the reaction [Chorionic Gonadotropin results in increased expression of CYP11A1 mRNA] (PMID 15930178)
- the compound inhibits the reaction [Chorionic Gonadotropin results in increased expression of CYP11A1 protein] (PMID 15930178)
- Gonadotropins, Equine inhibits the reaction [the compound results in decreased expression of CYP17A1 mRNA] (PMID 19276399)
- Gonadotropins, Equine inhibits the reaction [the compound results in decreased expression of CYP19A1 mRNA] (PMID 19276399)
- the compound inhibits the reaction [FSHB protein results in increased expression of CYP19A1 mRNA] (PMID 11026553)
- 1,2-bis(2-aminophenoxy)ethane N,N,N',N'-tetraacetic acid acetoxymethyl ester inhibits the reaction [the compound results in increased expression of CYP1A1 protein] (PMID 23298284)
- 1-nitropyrene inhibits the reaction [the compound results in increased activity of CYP1A1 protein] (PMID 18493746)
- 2,2',3,4,4',5',6-heptabromodiphenyl ether inhibits the reaction [the compound results in increased activity of CYP1A1 protein] (PMID 16601081)
- 2,2',4,4',5-brominated diphenyl ether inhibits the reaction [the compound results in increased activity of CYP1A1 protein] (PMID 16601081)
- 2,2',4,4'-tetrabromodiphenyl ether inhibits the reaction [the compound results in increased activity of CYP1A1 protein] (PMID 16601081)
- 2,2',4,4'-tetrabromodiphenyl ether inhibits the reaction [the compound results in increased expression of CYP1A1 mRNA] (PMID 20566336)
- 2-(2-amino-3-methoxyphenyl)-4H-1-benzopyran-4-one inhibits the reaction [the compound results in increased activity of CYP1A1 protein] (PMID 16901605)
- 2-(2-amino-3-methoxyphenyl)-4H-1-benzopyran-4-one inhibits the reaction [the compound results in increased expression of CYP1A1 mRNA] (PMID 16901605)
- 2-(2-amino-3-methoxyphenyl)-4H-1-benzopyran-4-one inhibits the reaction [the compound results in increased expression of CYP1A1 protein] (PMID 16901605)
- 2,3,3',4,4',5-hexachlorobiphenyl inhibits the reaction [the compound results in increased expression of CYP1A1 mRNA] (PMID 16750337)
- 2,3,3',4,4'-pentachlorobiphenyl inhibits the reaction [the compound results in increased activity of CYP1A1 protein] (PMID 18493746)
- 2,3',4,4',5-pentachlorobiphenyl inhibits the reaction [the compound results in increased activity of CYP1A1 protein] (PMID 18493746)
- 2-(4-amino-3-methylphenyl)-5-fluorobenzothiazole inhibits the reaction [the compound results in increased expression of CYP1A1 mRNA] (PMID 19265716)
- 2,4-Dinitrophenol inhibits the reaction [the compound results in increased activity of CYP1A1 protein] (PMID 18493746)
- 2,7-dinitrofluorene inhibits the reaction [the compound results in increased activity of CYP1A1 protein] (PMID 18493746)
- 2-aminoethoxydiphenyl borate inhibits the reaction [the compound results in increased expression of CYP1A1 protein] (PMID 23298284)
- 2-methyl-2H-pyrazole-3-carboxylic acid (2-methyl-4-o-tolylazophenyl)amide inhibits the reaction [the compound results in increased expression of CYP1A1 mRNA] (PMID 21835239, 23196670, 29738842)
- 2-methyl-2H-pyrazole-3-carboxylic acid (2-methyl-4-o-tolylazophenyl)amide inhibits the reaction [the compound results in increased expression of CYP1A1 protein] (PMID 19520675, 29908305)
- 4-(4-fluorophenyl)-2-(4-hydroxyphenyl)-5-(4-pyridyl)imidazole inhibits the reaction [the compound results in increased activity of CYP1A1 protein] (PMID 16901605)
- 6-methyl-1,3,8-trichlorodibenzofuran inhibits the reaction [the compound results in increased activity of CYP1A1 protein] (PMID 1329656)
- 6-methyl-1,3,8-trichlorodibenzofuran inhibits the reaction [the compound results in increased expression of CYP1A1 mRNA] (PMID 1329656)
- 7-ketocholesterol inhibits the reaction [the compound results in increased expression of CYP1A1 mRNA] (PMID 11042205)
- Acetaminophen inhibits the reaction [the compound results in increased activity of CYP1A1 protein] (PMID 18493746)
- alpha-naphthoflavone inhibits the reaction [the compound results in increased activity of CYP1A1 protein] (PMID 1329656, 18493746)
- alpha-naphthoflavone inhibits the reaction [the compound results in increased expression of CYP1A1 mRNA] (PMID 1329656)
- alpha-naphthoflavone inhibits the reaction [the compound results in increased expression of CYP1A1 protein] (PMID 11339718)
- Aminoquinolines inhibits the reaction [the compound results in increased activity of CYP1A1 protein] (PMID 18493746)
- arsenite inhibits the reaction [the compound results in increased expression of and results in increased activity of CYP1A1 protein] (PMID 22159698)
- arsenite inhibits the reaction [the compound results in increased expression of CYP1A1 mRNA] (PMID 22159698)
- Bucladesine inhibits the reaction [the compound results in increased activity of CYP1A1 protein] (PMID 16901605)
- Bucladesine inhibits the reaction [the compound results in increased expression of CYP1A1 mRNA] (PMID 16901605)
- Bucladesine inhibits the reaction [the compound results in increased expression of CYP1A1 protein] (PMID 16901605)
- Buthionine Sulfoximine inhibits the reaction [the compound results in increased expression of CYP1A1 mRNA] (PMID 9756946)
- Calcium deficiency inhibits the reaction [the compound results in increased expression of CYP1A1 protein] (PMID 23298284)
- chelerythrine inhibits the reaction [the compound results in increased activity of CYP1A1 protein] (PMID 16901605)
- chelerythrine inhibits the reaction [the compound results in increased expression of CYP1A1 mRNA] (PMID 16901605)
- chelerythrine inhibits the reaction [the compound results in increased expression of CYP1A1 protein] (PMID 16901605)
- Chlorpromazine inhibits the reaction [the compound results in increased activity of CYP1A1 protein] (PMID 18493746)
- Clozapine inhibits the reaction [the compound results in increased activity of CYP1A1 protein] (PMID 18493746)
- Colchicine inhibits the reaction [the compound results in increased expression of CYP1A1 mRNA] (PMID 16611024)
- Cycloheximide inhibits the reaction [the compound results in increased activity of CYP1A1 protein] (PMID 39580082)
- Cycloheximide promotes the reaction [the compound results in increased expression of CYP1A1 mRNA] (PMID 39580082)
- CYP1A1 protein promotes the reaction [the compound affects the abundance of Tretinoin] (PMID 12851740)
- Dantrolene inhibits the reaction [the compound results in increased activity of CYP1A1 protein] (PMID 18493746)
- Dexamethasone promotes the reaction [the compound results in increased activity of CYP1A1 protein] (PMID 17690134, 7587946)
- Dexamethasone promotes the reaction [the compound results in increased expression of CYP1A1 mRNA] (PMID 14691211, 17690134)
- Diethylstilbestrol inhibits the reaction [the compound results in increased expression of CYP1A1 mRNA] (PMID 14691211)
- Doxorubicin inhibits the reaction [the compound results in increased activity of CYP1A1 protein] (PMID 18493746)
- Drugs, Chinese Herbal inhibits the reaction [the compound results in increased activity of CYP1A1 protein] (PMID 16901605)
- Drugs, Chinese Herbal inhibits the reaction [the compound results in increased expression of CYP1A1 mRNA] (PMID 17624648)
- Drugs, Chinese Herbal inhibits the reaction [the compound results in increased expression of CYP1A1 protein] (PMID 16901605)
- Drugs, Chinese Herbal promotes the reaction [the compound results in increased activity of CYP1A1 protein] (PMID 16901605)
- Drugs, Chinese Herbal promotes the reaction [the compound results in increased expression of CYP1A1 mRNA] (PMID 16901605)
- Drugs, Chinese Herbal promotes the reaction [the compound results in increased expression of CYP1A1 protein] (PMID 16901605)
- ellipticine inhibits the reaction [the compound results in increased activity of CYP1A1 protein] (PMID 18493746)
- [ellipticine results in decreased activity of CYP1A1 protein] inhibits the reaction [the compound results in increased abundance of Reactive Oxygen Species] (PMID 17973980)
- Estradiol inhibits the reaction [the compound results in increased expression of CYP1A1 mRNA] (PMID 14691211, 32668270)
- Ethacrynic Acid inhibits the reaction [the compound results in increased activity of CYP1A1 protein] (PMID 18493746)
- Flavonoids inhibits the reaction [the compound results in increased activity of CYP1A1 protein] (PMID 15713544)
- Flavonoids inhibits the reaction [the compound results in increased expression of CYP1A1 mRNA] (PMID 15713544)
- fluoranthene inhibits the reaction [the compound results in increased activity of CYP1A1 protein] (PMID 9586956)
- Flutamide inhibits the reaction [the compound results in increased activity of CYP1A1 protein] (PMID 18493746)
- furafylline inhibits the reaction [the compound results in increased activity of CYP1A1 protein] (PMID 18493746)
- Genistein promotes the reaction [the compound results in increased expression of CYP1A1 mRNA] (PMID 9395520)
- Genistein promotes the reaction [the compound results in increased expression of CYP1A1 protein] (PMID 9395520)
- Halogenated Diphenyl Ethers inhibits the reaction [the compound results in increased activity of CYP1A1 protein] (PMID 15456928)
- Hemin inhibits the reaction [arsenite inhibits the reaction [the compound results in increased activity of CYP1A1 protein]] (PMID 22159698)
- hexabrominated diphenyl ether 153 inhibits the reaction [the compound results in increased activity of CYP1A1 protein] (PMID 15456928, 16601081)
- hexabromodiphenyl ether 154 inhibits the reaction [the compound results in increased activity of CYP1A1 protein] (PMID 16601081)
- hexachlorobutadiene inhibits the reaction [the compound results in increased activity of CYP1A1 protein] (PMID 18493746)
- Hydralazine inhibits the reaction [the compound results in increased activity of CYP1A1 protein] (PMID 18493746)
- Hydrogen Peroxide inhibits the reaction [the compound results in increased expression of CYP1A1 mRNA] (PMID 9756946)
- Indigo Carmine inhibits the reaction [the compound results in increased activity of CYP1A1 protein] (PMID 18493746)
- indirubin inhibits the reaction [the compound results in increased activity of CYP1A1 protein] (PMID 18493746)
- indole-3-carbinol inhibits the reaction [the compound results in increased expression of CYP1A1 protein] (PMID 11339718)
- Ketoconazole inhibits the reaction [the compound results in increased activity of CYP1A1 protein] (PMID 18493746)
- KN 93 inhibits the reaction [the compound results in increased expression of CYP1A1 protein] (PMID 23298284)
- Levodopa inhibits the reaction [the compound results in increased activity of CYP1A1 protein] (PMID 18493746)
- Melphalan inhibits the reaction [the compound results in increased activity of CYP1A1 protein] (PMID 18493746)
- Methyltestosterone inhibits the reaction [the compound results in increased activity of CYP1A1 protein] (PMID 18493746)
- Mifepristone inhibits the reaction [Dexamethasone promotes the reaction [the compound results in increased activity of CYP1A1 protein]] (PMID 17690134)
- Mifepristone inhibits the reaction [Dexamethasone promotes the reaction [the compound results in increased expression of CYP1A1 mRNA]] (PMID 17690134)
- N-(5-(3-dimethylaminobenzamido)-2-methylphenyl)-4-hydroxybenzamide inhibits the reaction [the compound results in increased activity of CYP1A1 protein] (PMID 16901605)
- Nitrofurantoin inhibits the reaction [the compound results in increased activity of CYP1A1 protein] (PMID 18493746)
- Nocodazole inhibits the reaction [the compound results in increased expression of CYP1A1 mRNA] (PMID 16611024)
- Oxygen deficiency inhibits the reaction [the compound results in increased expression of CYP1A1 mRNA] (PMID 10570039)
- Oxygen deficiency inhibits the reaction [the compound results in increased expression of CYP1A1 protein] (PMID 10570039)
- pentabrominated diphenyl ether 100 inhibits the reaction [the compound results in increased activity of CYP1A1 protein] (PMID 16601081)
- Perphenazine inhibits the reaction [the compound results in increased activity of CYP1A1 protein] (PMID 18493746)
- Plant Extracts inhibits the reaction [the compound results in increased activity of CYP1A1 protein] (PMID 15713544)
- Plant Extracts inhibits the reaction [the compound results in increased expression of CYP1A1 mRNA] (PMID 15713544)
- Progesterone inhibits the reaction [the compound results in increased expression of CYP1A1 mRNA] (PMID 32668270)
- Raloxifene Hydrochloride inhibits the reaction [the compound results in increased activity of CYP1A1 protein] (PMID 18493746)
- Resveratrol inhibits the reaction [the compound results in decreased expression of CYP1A1 mRNA] (PMID 24136580)
- Resveratrol inhibits the reaction [the compound results in increased expression of CYP1A1 mRNA] (PMID 24136580)
- Rifampin inhibits the reaction [the compound results in increased activity of CYP1A1 protein] (PMID 18493746)
- sulforaphane inhibits the reaction [the compound results in increased activity of CYP1A1 protein] (PMID 23566952)
- Tacrine inhibits the reaction [the compound results in increased activity of CYP1A1 protein] (PMID 18493746)
- Testosterone inhibits the reaction [the compound results in increased activity of CYP1A1 protein] (PMID 18493746)
- [the compound co-treated with 2,3,3',4,4',5-hexachlorobiphenyl] results in increased expression of CYP1A1 protein (PMID 11339718)
- [the compound co-treated with 2,3,4,7,8-pentachlorodibenzofuran co-treated with 3,4,5,3',4'-pentachlorobiphenyl] results in increased activity of CYP1A1 protein (PMID 17342195)
- [the compound co-treated with 3,4,3',4'-tetrachlorobiphenyl] results in increased expression of CYP1A1 protein (PMID 11339718)
- [the compound co-treated with 3,4,5,3',4',5'-hexachlorobiphenyl] results in increased expression of CYP1A1 protein (PMID 11339718)
- the compound promotes the reaction [4-((1-butyl-3-phenylureido)methyl)-N-hydroxybenzamide results in increased expression of CYP1A1 mRNA] (PMID 39580082)
- the compound promotes the reaction [Benzo(a)pyrene results in increased expression of CYP1A1 protein] (PMID 16198082)

Compound: Tetrachlorodibenzodioxin (MeSH D013749)
